Drug: Meladrazine (INN/BAN)
KEGG drug D07225

Properties
  Formula: C11H23N7
  Exact mass: 253.2015
  Mol weight: 253.35

Efficacy
  Antispasmodic, Overactive bladder agent

Classification
  Anatomical Therapeutic Chemical (ATC) classification > G GENITO URINARY SYSTEM AND SEX HORMONES > G04 UROLOGICALS > G04B UROLOGICALS > G04BD Drugs for urinary frequency and incontinence > G04BD03 Meladrazine

Comment
  ATC code: G04BD03

Cross-references
  CAS: 13957-36-3
  PubChem: 51091563
  LigandBox: D07225
  J-GLOBAL: J9.602D
